Peptidoglycan biosynthesis in Thermosipho melanesiensis (strain DSM 12029 / CIP 104789 / BI429)

Class: Cell wall biogenesis

Member: D-alanine--D-alanine ligase, gene ddl (Tmel_0486), UniProt A6LKA2, EC 6.3.2.4
  2 D-alanine + ATP = D-alanyl-D-alanine + ADP + phosphate + H(+) [RHEA:11224]
  Cofactors: Mg(2+), Mn(2+)
  Location: Cytoplasm
  Function: Cell wall formation.
  Evidence for the pathway: by sequence model
Member: UDP-N-acetylenolpyruvoylglucosamine reductase, gene murB (Tmel_1529), UniProt A6LN73, EC 1.3.1.98
  UDP-N-acetyl-alpha-D-muramate + NADP(+) = UDP-N-acetyl-3-O-(1-carboxyvinyl)-alpha-D-glucosamine + NADPH + H(+) [RHEA:12248]
  Cofactors: FAD
  Location: Cytoplasm
  Function: Cell wall formation.
  Evidence for the pathway: by sequence model
Member: UDP-N-acetylmuramoylalanine--D-glutamate ligase, gene murD (Tmel_0234), UniProt A6LJK7, EC 6.3.2.9
  UDP-N-acetyl-alpha-D-muramoyl-L-alanine + D-glutamate + ATP = UDP-N-acetyl-alpha-D-muramoyl-L-alanyl-D-glutamate + ADP + phosphate + H(+) [RHEA:16429]
  Location: Cytoplasm
  Evidence for the pathway: by sequence model
Member: UDP-N-acetylglucosamine--N-acetylmuramyl-(pentapeptide) pyrophosphoryl-undecaprenol N-acetylglucosamine transferase, gene murG (Tmel_0891), UniProt A6LLF1, EC 2.4.1.227
  di-trans,octa-cis-undecaprenyl diphospho-N-acetyl-alpha-D-muramoyl-L-alanyl-D-glutamyl-meso-2,6-diaminopimeloyl-D-alanyl-D-alanine + UDP-N-acetyl-alpha-D-glucosamine = di-trans,octa-cis-undecaprenyl diphospho-[N-acetyl-alpha-D-glucosaminyl-(1->4)]-N-acetyl-alpha-D-muramoyl-L-alanyl-D-glutamyl-meso-2,6-diaminopimeloyl-D-alanyl-D-alanine + UDP + H(+) [RHEA:31227]
  Location: Cell inner membrane; Peripheral membrane protein; Cytoplasmic side
  Evidence for the pathway: by sequence model
